Hyperphenylalaninemia Due to 6-Pyruvoyltetrahydropterin Synthase Deficiency (ptps)
Source: PathBank, through Pathway Commons. Organism: Homo sapiens.
Pathway Commons derived these pairs by rule from the database's reactions. Any PMIDs belong to those reactions, and may not test the pair.

Binary relations derived from the pathway's reactions:
Each of AKR1B1, CBR1 catalyses a step that precedes the step catalysed by SPR.
DHFR catalyses a step that precedes the step catalysed by CBR1, SPR.
GCH1 catalyses a step that precedes the step catalysed by PTS [PMID 2500984, 3536512, 7563095, 7663943, 8068008, 8137809 and 3 more].
GCHFR catalyses a step that precedes the step catalysed by PTS [PMID 3536512, 7563095, 7663943, 8068008, 8137809, 8307017 and 1 more].
PTS catalyses a step that precedes the step catalysed by AKR1B1, CBR1; SPR [PMID 1883349, 3536512, 7563095, 8137809, 8307017, 10531334 and 2 more].
SPR catalyses a step that precedes the step catalysed by DHFR [PMID 18511317, 19666465]; QDPR [PMID 7317032, 8304110].
5,6,7,8-tetrahydrobiopterin is consumed under control of DHFR, QDPR.
water is consumed under control of GCH1 [PMID 2500984, 7663943, 8068008]; GCHFR [PMID 7663943, 8068008].
Each of GTP, nucleoside 5'-triphoshate(3-), 2,5-diamino-6-ribosylamino-4(3H)pyrimidinone 5'-triphosphate is consumed under control of GCH1, GCHFR.
7,8-dihydroneopterin is consumed under control of CBR1, SPR.
6-lactoyl-5,6,7,8-tetrahydropterin is consumed under control of SPR [PMID 8304110].
dyspropterin is consumed under control of AKR1B1, CBR1; SPR [PMID 1883349, 10727395, 14729142].
1-hydroxy-2-Oxopropyl tetrahydropterin is consumed under control of SPR.
7,8-dihydroneopterin 3'-triphosphate is consumed under control of PTS.
5,6,7,8-tetrahydrobiopterin is used to produce 7,8-dihydrobiopterin, 7,8-dihydroneopterin.
Each of water, GTP is used to produce formic acid, nucleoside 5'-triphoshate(3-).
7,8-dihydroneopterin is used to produce DNA containing guanine, Sepiapterin.
6-lactoyl-5,6,7,8-tetrahydropterin is used to produce 5,6,7,8-tetrahydrobiopterin [PMID 1883349]; 1-hydroxy-2-Oxopropyl tetrahydropterin, Sepiapterin.
dyspropterin is used to produce 6-lactoyl-5,6,7,8-tetrahydropterin [PMID 1883349, 2511841]; 1-hydroxy-2-Oxopropyl tetrahydropterin.
1-hydroxy-2-Oxopropyl tetrahydropterin is used to produce 6-lactoyl-5,6,7,8-tetrahydropterin.
7,8-dihydroneopterin 3'-triphosphate is used to produce dyspropterin, triphosphoric acid.
nucleoside 5'-triphoshate(3-) is used to produce 2,5-diamino-6-ribosylamino-4(3H)pyrimidinone 5'-triphosphate, formic acid.
AKR1B1 controls production of 6-lactoyl-5,6,7,8-tetrahydropterin.
CBR1 controls production of 6-lactoyl-5,6,7,8-tetrahydropterin, Sepiapterin.
DHFR controls production of 7,8-dihydroneopterin.
Each of GCH1, GCHFR controls production of 2,5-diamino-6-ribosylamino-4(3H)pyrimidinone 5'-triphosphate, 7,8-dihydroneopterin 3'-triphosphate, formic acid, nucleoside 5'-triphoshate(3-).
PTS controls production of dyspropterin [PMID 3536512, 7563095, 8137809, 8307017, 10531334, 10727395]; triphosphoric acid.
QDPR controls production of 7,8-dihydrobiopterin.
SPR controls production of 5,6,7,8-tetrahydrobiopterin [PMID 1883349, 10727395, 14729142]; 1-hydroxy-2-Oxopropyl tetrahydropterin, 6-lactoyl-5,6,7,8-tetrahydropterin, Sepiapterin.
water reacts with GTP.
Found in complexes with one another: GCH1, GCHFR.

Genes (8): AKR1B1, CBR1, DHFR, GCH1, GCHFR, PTS, QDPR, SPR
Small molecules (15): 1-hydroxy-2-Oxopropyl tetrahydropterin; 2,5-diamino-6-ribosylamino-4(3H)pyrimidinone 5'-triphosphate; 5,6,7,8-tetrahydrobiopterin; 6-lactoyl-5,6,7,8-tetrahydropterin; 7,8-dihydrobiopterin; 7,8-dihydroneopterin; 7,8-dihydroneopterin 3'-triphosphate; DNA containing guanine; GTP; Sepiapterin; dyspropterin; formic acid; nucleoside 5'-triphoshate(3-); triphosphoric acid; water